MNXR105446: EC:3.1.1.13

Reaction: (9Z)-hexadecenoate (MNXM1107900) + H(+) (MNXM1) + cholesterol (MNXM726122) = cholesteryl (9Z)-hexadecenoate (MNXM164676) + H2O (WATER)
Mass and charge balanced.
Compounds:
- (9Z)-hexadecenoate (MNXM1107900; chebi:32372), C16H29O2, charge -1, SMILES CCCCCC/C=C\CCCCCCCC(=O)[O-]
- H(+) (MNXM1; mnx:PROTON), H, charge 1, SMILES [H+]
- cholesterol (MNXM726122; chebi:16113), C27H46O, charge 0, SMILES CC(C)CCC[C@@H](C)[C@H]1CC[C@H]2[C@@H]3CC=C4C[C@@H](O)CC[C@]4(C)[C@H]3CC[C@]12C
- cholesteryl (9Z)-hexadecenoate (MNXM164676; chebi:84323), C43H74O2, charge 0, SMILES CCCCCC/C=C\CCCCCCCC(=O)O[C@H]1CC[C@@]2(C)C(=CC[C@H]3[C@@H]4CC[C@H]([C@H](C)CCCC(C)C)[C@@]4(C)CC[C@@H]32)C1
- H2O (WATER; mnx:WATER), H2O, charge 0, SMILES [H]O[H]
EC numbers: 3.1.1.13 (sterol esterase)

The same reaction in each source database:
- BiGG r1174 (EC:3.1.1.13): H+ + Chsterol c + Hexadecenoate (n-C16:1) = H2O H2O + Cholesterol-ester-palmn
- VMH HMR_3547: Water + Cholest-5-En-3Beta-Yl (9Z-Hexadecenoate) => h + cholesterol + Hexadecenoate (n-C16:1)
- VMH r1174: Water + Cholest-5-En-3Beta-Yl (9Z-Hexadecenoate) => h + cholesterol + Hexadecenoate (n-C16:1)
